Automatic matches of the figure's words to Homo sapiens gene names (unchecked): PSAP, MTCH1, SFTPA2, CTSB, GRN, APCS, SH2D1A, SCARB2, GBA1, SH3TC2

Caption: PSAP in Parkinson’s disease (PD). PSAP gene variants (e.g., rs4747203, rs885828) promote Parkinson’s disease (PD) progression by impairing autophagic flux, inducing α-synuclein (α-Syn) aggregation, and disrupting lysosomal function, leading to dopaminergic neuron degeneration. PSAP is processed by Cathepsin B (CSTB) to generate Sap C; thus, PSAP deficiency or mutations reduce levels of its derivative Sap C, suppressing glucocerebrosidase (GCase) activity and exacerbating pathological α-Syn accumulation. Conversely, PSAP overexpression or pharmacological interventions (e.g., ambroxol) upregulate Sap C and LIMP-2 levels, restore GCase activity and enhance α-Syn clearance, thereby inhibiting PD pathogenesis. PSAP interacts with progranulin (PGRN) in lysosomes, mutually enhancing their transport and activation, which further potentiates GCase activity. PSAP, as an endogenous ligand of GPR37, binds to GPR37 and facilitates its translocation to neuronal membranes, forming a PSAP-GPR37-GM1 complex within GM1-enriched lipid rafts to promote cell survival. GBA gene mutations significantly increase PD risk, while Sap C antagonizes α-Syn-mediated inhibition of GCase, restoring lysosomal function. These findings highlight the therapeutic potential of targeting PSAP-related pathways. Created with BioRender.com
Paper: Prosaposin: A Multifaceted Protein Orchestrating Biological Processes and Diseases. Xin Li, et al. Cells. 2025 Aug;14(15). PMC12345702, F3
Pathway figure: PSAP in Parkinson’s disease (PD)
